MNXR183265: reaction in the MetaNetX namespace

Reaction: UDP (MNXM1102128) + (GlcNAc)1(Ser/Thr)1 (MNXM174079) = UDP-N-acetyl-alpha-D-glucosamine (MNXM1104529) + Protein serine (MNXM728743)
Not balanced or not checked.
Compounds:
- UDP (MNXM1102128; chebi:58223), C9H11N2O12P2, charge -3, SMILES O=C1C=CN([C@@H]2O[C@H](COP(=O)([O-])OP(=O)([O-])[O-])[C@@H](O)[C@H]2O)C(=O)N1
- (GlcNAc)1(Ser/Thr)1 (MNXM174079; seedM:cpd21714)
- UDP-N-acetyl-alpha-D-glucosamine (MNXM1104529; chebi:57705), C17H25N3O17P2, charge -2, SMILES CC(=O)N[C@H]1[C@@H](OP(=O)([O-])OP(=O)([O-])OC[C@H]2O[C@@H](N3C=CC(=O)NC3=O)[C@H](O)[C@@H]2O)O[C@H](CO)[C@@H](O)[C@@H]1O
- Protein serine (MNXM728743; seedM:cpd12044), C4H6N2O3*2, charge 0, SMILES [*]NC(=O)[C@H](CO)NC([*])=O

The same reaction in each source database:
- ModelSEED rxn39945: UDP-N-acetylglucosamine + Protein serine = UDP + (GlcNAc)1(Ser/Thr)1
